A compound

Properties
- Formula: C2HCl3O
- Exact mass: 145.9093
- Mol weight: 147.38

Reactions
- TCE epoxide <=> this compound (R07102)
- this compound <=> Dichloroacetate (R07103)

Pathways
- Metabolism of xenobiotics by cytochrome P450 (map00980)

Name of this compound: Dichloroacetyl chloride
KEGG compound C14867

Cross-references
- CAS: 79-36-7
- PubChem: 17395865
- ChEBI: 34688
- J-GLOBAL: J3.841E
